Complex: Hras-Map2k1-Raf1 complex
Organism: Mus musculus
Source: CORUM 5.0

Subunits:
- Hras
- Map2k1
- Raf1